Possible Homo sapiens genes, matched automatically to the figure's text: ATR, MUS81, BLM, XRCC4

Caption: Schematic representation of the proposed events triggered by exposure to replication inhibitors such as APH. Low doses of inhibitors cause temporary inhibition of replication forks that is resolved by conversion of those forks to transient DNA breaks by the action of BLM helicase and Mus81 nuclease. This activity requires phosphorylation of BLM by ATR. The transient breaks are rapidly repaired by the non-homologous end-joining pathway (NHEJ); repair lead to recovery of replication at a slow rate even in the presence of the drug. In the absence of components of the NHEJ pathway such as DNA-PK or XRCC4, the breaks persist and lead to the activation of the S-phase checkpoint. High doses of inhibitors, BLM, Mus81 or ATR deficiencies may also lead to persistent breaks and checkpoint activation.
Paper: Bloom’s syndrome helicase and Mus81 are required to induce transient double-strand DNA breaks in response to DNA replication stress. Tsutomu Shimura, et al. J Mol Biol. ;375(4):1152-1164. PMC2276852, Figure 7
Pathway figure: Schematic representation of the proposed events triggered by exposure to replication inhibitors such as APH
